Organism: Streptococcus suis 05ZYH33
Source: RegPrecise 3
Regulator type: RNA regulatory element
Size: 2 genes in 1 operons
Method: comparative genomics reconstruction; positions are relative to the first gene's start codon

Regulated operons:
Operon SSU05_0488-ileS
  Element: CATAAGCAAAGACAA... at -174 (score 97.8)
  SSU05_0488: Histone acetyltransferase HPA2 and related acetyltransferases
  ileS (SSU05_0489): Isoleucyl-tRNA synthetase (EC 6.1.1.5)

Regulon: T-box(Ile) regulon
Biological process: Amino acid metabolism
Effector: Ile-tRNA
Regulator family: RF00230
Regulog: T-box(Ile) - Streptococcaceae
